TXNDC11: innate immunity interactions
Curated in InnateDB. Organism: Homo sapiens.

TXNDC11 interacts with CEBPD (physical association; TXNDC11 dna). chromatin immunoprecipitation array, keratinocyte, breast, PMID 21072181